Reaction: prostaglandin D3 (MNXM1104732) = prostaglandin H3 (MNXM739958)
Mass and charge balanced.
Compounds:
- prostaglandin D3 (MNXM1104732; chebi:132149), C20H29O5, charge -1, SMILES CC/C=C\C[C@H](O)/C=C/[C@H]1C(=O)C[C@H](O)[C@@H]1C/C=C\CCCC(=O)[O-]
- prostaglandin H3 (MNXM739958; chebi:133134), C20H29O5, charge -1, SMILES CC/C=C\C[C@H](O)/C=C/[C@@H]1[C@@H](C/C=C\CCCC(=O)[O-])[C@@H]2C[C@H]1OO2

The same reaction in each source database:
- MetaCyc: prostaglandin H3 => prostaglandin D3
- Rhea: prostaglandin H3 = prostaglandin D3

Names: prostaglandin-D synthase
EC numbers: 5.3.99.2 (prostaglandin-D synthase)
Source identifiers: MetaCyc RXN-23481, Rhea 50456
MetaNetX MNXR169507
